Kulyashov2020 - Genome-Scale Metabolic Model for Geobacillus icigianus (BioModels BIOMD0000001091): Reactions with no subsystem (part 4 of 4)
Organism: Geobacillus icigianus
509 reactions and 529 genes.

- 1,2-Diisotetradecanoyl-sn-glycerol + UDP-glucose <=> Monoglucosyl-1,2 diisotetradecanoylglycerol + UDP in the cytosol. isotetradecanoyl-UDP-glucosyltransferase (monoglucosyl), encoded by EP10_18830.
- Monoglucosyl-1,2 diisotetradecanoylglycerol + UDP-glucose <=> Diglucosyl-1,2 diisotetradecanoylglycerol + UDP in the cytosol. isotetradecanoyl-UDP-glucosyltransferase (diglucosyl), encoded by EP10_18830.
- 3-Phospho-D-erythronate <=> Phosphoenol-4-deoxy-3-tetrulosonate + H2O in the cytosol. 3-Phospho-D-erythronate hydro-lyase (EC 4.2.1.11), encoded by EP10_03165 and KFX35687.1.
- 4 Cytochrome c2+ + 4 H+ + O2 <=> 4 Cytochrome c3+ + 2 H2O in the cytosol. Ferrocytochrome-c:oxygen oxidoreductase (EC 1.7.2.1, 1.9.3.1), encoded by EP10_14430 or EP10_14445 or EP10_14435 or EP10_14440.
- 2-Deoxy-D-glucose 6-phosphate + H2O <=> 2-Deoxy-D-glucose + H+ + Phosphate in the cytosol. 2-Deoxy-D-glucose 6-phosphate phosphohydrolase (EC 3.1.3.68), encoded by KFX31593.1.
- 2 H+ + 2 O2- => H2O2 + O2 in the cytosol. superoxide:superoxide oxidoreductase (EC 1.15.1.1), encoded by EP10_05595 or EP10_11950 or EP10_04530.
- GTP + H2O => 7,8-Dihydroneopterin 3'-triphosphate + Formate + H+ in the cytosol. GTP 7,8-8,9-dihydrolase (EC 3.5.4.16), encoded by EP10_12300 or (KFX35713.1 and EP10_03060).
- ATP + Dihydrofolate + Formate <=> ADP + 10-Formyldihydrofolate + Phosphate in the cytosol. Formate:dihydrofolate ligase (ADP-forming) (EC 6.3.4.17), encoded by KFX36838.1.
- 2 RSH + ROOH <=> R-S-S-R + H2O + Alcohol in the cytosol. thiol-containing-reductant:hydroperoxide oxidoreductase (EC 1.11.1.15), encoded by KFX35032.1 and KFX32881.1.
- ATP + Protein tyrosine <=> ADP + Protein tyrosine phosphate in the cytosol. ATP:[protein]-L-tyrosine O-phosphotransferase (EC 2.7.10.1, 2.7.12.1, 2.7.12.2, 2.7.10.2), encoded by KFX30878.1 and KFX32921.1 and KFX36103.1 and KFX32209.1 and KFX36608.1 and KFX31428.1 and KFX36180.1 and KFX32830.1 and KFX32610.1 and KFX31784.1 and KFX32902.1 and KFX32943.1 and KFX35374.1 and KFX31986.1 and KFX32193.1 and KFX30956.1 and KFX32951.1 and KFX34739.1.
- L-Malate + Ubiquinone-8 => Oxaloacetate + Ubiquinol-8 in the cytosol. FAD-dependent malate dehydrogenase (EC 1.1.99.16, 1.1.5.4), encoded by KFX32575.1 and EP10_12450.
- NADPH + 2 N-(omega)-Hydroxyarginine + O2 <=> 2 Citrulline + 5 H+ + NADP + 2 NO in the cytosol. N-(omega)-Hydroxyarginine,NADPH:oxygen oxidoreductase (EC 1.14.13.39), encoded by KFX31389.1 and EP10_15650.
- NADH + 2 NO + 2 O2 <=> H+ + NAD + 2 Nitrate in the cytosol. nitric oxide, NAD(P)H2:oxygen oxidoreductase (EC 1.14.12.17), encoded by EP10_08005.
- NADPH + 2 NO + 2 O2 <=> H+ + NADP + 2 Nitrate in the cytosol. nitric oxide, NADPH2:oxygen oxidoreductase (EC 1.14.12.17), encoded by EP10_08005.
- gamma-Coniceine + NADPH <=> Coniine + NADP in the cytosol. rxn12153 (EC 1.5.1.-), encoded by KFX30870.1.
- Ala-Leu + H2O => L-Alanine + L-Leucine in the cytosol. RXN0-6979.c (EC 3.4.13.18), encoded by (EP10_11655 and KFX32829.1 and KFX32710.1 and EP10_11005) or EP10_06835.
- Styrene oxide <=> alpha-Tolualdehyde in the cytosol. Styrene-oxide isomerase (EC 5.3.99.7), encoded by KFX32853.1.
- Secondary alcohol + NAD <=> Ketone + H+ + NADH in the cytosol. Secondary (EC 1.1.1.1), encoded by KFX34733.1 and KFX34691.1 and KFX31005.1 and KFX31594.1 and EP10_06275 and EP10_06035 and KFX36073.1 and EP10_18160.
- H+ + NADH + (2E)-Tetradecenoyl-CoA => NAD + Myristoyl-CoA in the cytosol. acyl-CoA dehydrogenase (tetradecanoyl-CoA) (EC 1.3.99.3), encoded by EP10_08020.
- ATP + CoA + fa12 => AMP + fa12coa + PPi in the cytosol. FACOAL170(anteiso) (EC 6.2.1.3), encoded by EP10_18120 and EP10_08370 and EP10_17465 and EP10_16615 and EP10_16610 and EP10_09785 and EP10_02005 and EP10_07685.
- => Protein biosynthesis in the cytosol. Protein biosynthesis, encoded by EP10_01300 and EP10_16870 and EP10_11695 and EP10_11595 and KFX35649.1 and EP10_11645 and EP10_11680 and EP10_02650 and EP10_00915 and EP10_10300 and EP10_11600 and EP10_11735 and EP10_11690 and EP10_11765 and EP10_14735 and KFX31547.1 and KFX36471.1 and EP10_01595 and EP10_07115 and EP10_01675 and EP10_05625 and EP10_13730 and KFX32754.1 and EP10_03005 and EP10_11710 and EP10_11720 and EP10_07180 and EP10_11635 and KFX36277.1 and EP10_11675 and EP10_13880 and EP10_03515 and EP10_00990 and EP10_01015 and EP10_11755 and EP10_03010 and EP10_09105 and EP10_01000 and EP10_01680 and EP10_11890 and EP10_09480 and EP10_07175 and KFX31576.1 and EP10_15160 and EP10_07510 and EP10_13885 and EP10_09330 and EP10_11740 and EP10_11825 and EP10_11640 and EP10_11700 and EP10_11730 and EP10_09340 and KFX32752.1 and EP10_11625 and EP10_07110 and EP10_05400 and EP10_11745 and EP10_11770 and EP10_11725 and KFX30862.1 and KFX35854.1 and EP10_11760 and EP10_14980 and EP10_11670 and EP10_11785 and KFX36693.1 and EP10_17205 and KFX33470.1 and KFX31153.1 and EP10_09280 and EP10_05320 and EP10_11830 and EP10_11685 and EP10_16845 and EP10_17110 and EP10_11835 and EP10_11715 and EP10_11705 and EP10_03000 and EP10_11790 and EP10_14900 and EP10_11880 and EP10_11750 and EP10_07195 and EP10_18990 and EP10_16765.
- 1,2-Diacyl-sn-glycerol dioctadecanoyl + UDP-glucose <=> Monoglucosyl-1,2 distearoylglycerol + UDP in the cytosol. stearoyl-UDP-glucosyltransferase (monoglucosyl), encoded by EP10_18830.
- Monoglucosyl-1,2 distearoylglycerol + UDP-glucose <=> Diglucosyl-1,2 distearoylglycerol + UDP in the cytosol. stearoyl-UDP-glucosyltransferase (diglucosyl), encoded by EP10_18830.
- 24 CDPglycerol + Diglucosyl-1,2 distearoylglycerol => 24 CMP + Stearoyllipoteichoic acid (n=24), linked, unsubstituted + 24 H+ in the cytosol. stearoyl-lipoteichoic acid synthesis (n=24), linked, unsubstituted (EC 2.7.8.12), no gene assigned.
- Stearoyllipoteichoic acid (n=24), linked, unsubstituted + 24 UDP-N-acetylglucosamine <=> Stearoyllipoteichoic acid (n=24), linked, N-acetyl-D-glucosamine + 24 UDP in the cytosol. stearoyl-lipoteichoic acid synthesis (n=24), linked, N-acetylglucosamine substituted (EC 2.7.8.-), encoded by EP10_15505.
- Stearoyllipoteichoic acid (n=24), linked, unsubstituted + 24 UDP-glucose => Stearoyllipoteichoic acid (n=24), linked, glucose substituted + 24 UDP in the cytosol. stearoyl-lipoteichoic acid synthesis (n=24), linked, glucose substituted (EC 2.4.1.52), no gene assigned.
- 24 D-Alanine + 24 ATP + Stearoyllipoteichoic acid (n=24), linked, unsubstituted => 24 AMP + Stearoyllipoteichoic acid (n=24), linked, D-alanine substituted + 48 H+ + 24 PPi in the cytosol. stearoyl-lipoteichoic acid synthesis (n=24), unlinked, D-alanine substituted, no gene assigned.
- trans-Octodec-2-enoyl-ACP + H+ + NADPH => Octodecanoyl-ACP + NADP in the cytosol. Octodecanoyl-ACP:NADP+ oxidoreductase (A-specific) (EC 1.3.1.0), encoded by EP10_05220.
- GM2 + H2O <=> Neu5Ac + GA2 in the cytosol. R04634 (EC 3.2.1.18), encoded by EP10_18475.
- Neu5Ac + LacCer <=> GM3 + H2O in the cytosol. rxn06394 (EC 3.2.1.18), encoded by EP10_18475.
- GT1b + H2O <=> Neu5Ac + GD1b in the cytosol. R05117 (EC 3.2.1.18), encoded by EP10_18475.
- Neu5Ac + GM1 <=> GD1a + H2O in the cytosol. rxn06760 (EC 3.2.1.18), encoded by EP10_18475.
- CMP-N-acetylneuraminate + GD1a <=> CMP + GT1b + H+ in the cytosol. R04661 (EC 2.4.99.8), encoded by EP10_06930.
- CMP-N-acetylneuraminate + GM1 <=> CMP + GD1b + H+ in the cytosol. R04649 (EC 2.4.99.8), encoded by EP10_06930.
- Farnesyldiphosphate + Isopentenyldiphosphate => H+ + PPi + trans,trans,cis-Geranylgeranyl diphosphate in the cytosol. Farnesyl diphosphate:Isopentenyl diphosphate farnesyl cistransferase (EC 2.5.1.-), encoded by EP10_17130.
- 4-methyl-trans-pent-2-enoyl-ACP + H+ + NADPH => 4-methyl-pentanoyl-ACP + NADP in the cytosol. 4-methyl-trans-pent-2-enoyl-ACP:NADP+ oxidoreductase (A-specific) (EC 1.3.1.0), encoded by EP10_05220.
- Leachianone G + DMAPP <=> Sophoraflavanone G + H+ + PPi in the cytosol. dimethylallyl-diphosphate:leachianone-G 2''-dimethylallyltransferase (EC 2.5.1.71), encoded by EP10_17450.
- 12-methyl-trans-tridec-2-enoyl-ACP + H+ + NADPH => 12-methyl-tridecanoyl-ACP + NADP in the cytosol. 12-methyl-trans-tridec-2-enoyl-ACP:NADP+ oxidoreductase (A-specific) (EC 1.3.1.0), encoded by EP10_05220.
- H+ + (2E)-Hexadecenoyl-CoA + NADH => NAD + Palmitoyl-CoA in the cytosol. acyl-CoA dehydrogenase (hexadecanoyl-CoA), encoded by EP10_08020.
- butanesulfonate + FMNH2 + O2 => Butanal + FMN + H2O + H+ + Sulfite in the cytosol. FMNH2-dependent monooxygenase (butanesulfonate) (EC 1.14.14.5), encoded by EP10_09730 and EP10_02815 and KFX35743.1 and KFX33327.1.
- (2E)-Decenoyl-CoA + H+ + NADH => Decanoyl-CoA + NAD in the cytosol. acyl-CoA dehydrogenase (decanoyl-CoA) (EC 1.3.99.3), encoded by EP10_08020.
- ATP + CoA + hexadecenoate => AMP + Hexadecenoyl-CoA + PPi in the cytosol. fatty-acid--CoA ligase (hexadecenoate), peroxisomal, encoded by EP10_18120 and EP10_08370 and EP10_17465 and EP10_16615 and EP10_16610 and EP10_09785 and EP10_02005 and EP10_07685.
- Dextrin + 5 H2O => 6 D-Glucose in the cytosol. Maltodextrin glucosidase (dextrin), encoded by KFX35351.1.
- UDP-glucosamine <=> UDP-galactosamine in the cytosol. UDPglucosamine 4-epimerase (EC 5.1.3.16), encoded by KFX33022.1 and KFX33325.1 and EP10_10465.
- 1,3-Bisphospho-D-glycerate + H2O => 3-Phosphoglycerate + H+ + Phosphate in the cytosol. 3-Phospho-D-glyceroyl phosphate phosphohydrolase (EC 3.6.1.7), encoded by EP10_10545.
- 6-Phospho-D-gluconate + NAD <=> CO2 + NADH + D-Ribulose5-phosphate in the cytosol. RXN-3341.c (EC 1.1.1.44, 1.1.1.343), encoded by EP10_18520.
- N-Methylethanolamine phosphate + CTP <=> CDP-N-methylethanolamine + PPi in the cytosol. CTP:N-methylethanolamine-phosphate cytidylyltransferase (EC 2.7.7.57), encoded by KFX32756.1 and EP10_11900.
- 1,2-Diisoheptadecanoyl-sn-glycerol + UDP-glucose <=> Monoglucosyl-1,2 diisoheptadecanoylglycerol + UDP in the cytosol. isoheptadecanoyl-UDP-glucosyltransferase (monoglucosyl), encoded by EP10_18830.
- Monoglucosyl-1,2 diisoheptadecanoylglycerol + UDP-glucose <=> Diglucosyl-1,2 diisoheptadecanoylglycerol + UDP in the cytosol. isoheptadecanoyl-UDP-glucosyltransferase (diglucosyl), encoded by EP10_18830.
- 24 CDPglycerol + Diglucosyl-1,2 diisoheptadecanoylglycerol => 24 CMP + Isoheptadecanoyllipoteichoic acid (n=24), linked, unsubstituted + 24 H+ in the cytosol. isoheptadecanoyl-lipoteichoic acid synthesis (n=24), linked, unsubstituted (EC 2.7.8.12), no gene assigned.
- Isoheptadecanoyllipoteichoic acid (n=24), linked, unsubstituted + 24 UDP-N-acetylglucosamine <=> Isoheptadecanoyllipoteichoic acid (n=24), linked, N-acetyl-D-glucosamine + 24 UDP in the cytosol. isoheptadecanoyl-lipoteichoic acid synthesis (n=24), linked, N-acetylglucosamine substituted (EC 2.7.8.-), encoded by EP10_15505.
- Isoheptadecanoyllipoteichoic acid (n=24), linked, unsubstituted + 24 UDP-glucose => Isoheptadecanoyllipoteichoic acid (n=24), linked, glucose substituted + 24 UDP in the cytosol. isoheptadecanoyl-lipoteichoic acid synthesis (n=24), linked, glucose substituted (EC 2.4.1.52), no gene assigned.
- 24 D-Alanine + 24 ATP + Isoheptadecanoyllipoteichoic acid (n=24), linked, unsubstituted => 24 AMP + Isoheptadecanoyllipoteichoic acid (n=24), linked, D-alanine substituted + 48 H+ + 24 PPi in the cytosol. isoheptadecanoyl-lipoteichoic acid synthesis (n=24), unlinked, D-alanine substituted, no gene assigned.
- H2O + Salicin-6P => Saligenin + D-glucose-6-phosphate in the cytosol. 6-phospho-beta-glucosidase (EC 3.2.1.86), encoded by EP10_02740 and EP10_18475 and KFX30953.1.
- ATP + Phycite <=> ADP + D-Erythritol 4-phosphate in the cytosol. ATP:erythritol 4-phosphotransferase (EC 2.7.1.27), encoded by EP10_13385 and KFX32082.1.
- Isopentadecanoyllipoteichoic acid (n=24), linked, unsubstituted + 24 UDP-N-acetylglucosamine <=> Isopentadecanoyllipoteichoic acid (n=24), linked, N-acetyl-D-glucosamine + 24 UDP in the cytosol. isopentadecanoyl-lipoteichoic acid synthesis (n=24), linked, N-acetylglucosamine substituted (EC 2.7.8.-), encoded by EP10_15505.
- 5-Hydroxyisourate + H2O => CO2 + (R)-Allantoin + H+ in the cytosol. rxn04132, no gene assigned.
- ATP + Viomycin <=> ADP + O-Phosphoviomycin + H+ in the cytosol. ATP:viomycin O-phosphotransferase (EC 2.7.1.103), encoded by KFX34880.1 and EP10_05435.
- H+ + NADH + Ubiquinone-8 => NAD + Ubiquinol-8 in the cytosol. dihydronicotinamide adenine dinucleotide-coenzyme Q reductase (EC 1.6.5.9, 1.6.5.3, 1.6.5.2), encoded by (KFX33079.1 and KFX33078.1 and EP10_04655 and KFX35408.1 and EP10_10895 and KFX33076.1 and KFX33074.1 and KFX36278.1 and KFX33080.1 and KFX33534.1 and EP10_04625 and KFX35402.1 and KFX32926.1) or EP10_08710.
- H2O + Se-Adenosylselenohomocysteine <=> Adenosine + Selenohomocysteine in the cytosol. Se-Adenosylselenohomocysteine hydrolase (EC 3.3.1.1), encoded by KFX32840.1.
- Selenohomocysteine + L-Serine <=> H2O + Selenocystathionine in the cytosol. L-Serine hydro-lyase (adding homocysteine) (EC 4.2.1.22), encoded by EP10_01515.
- Diphthamide + NAD <=> EF-2 N-(ADP-D-ribosyl)diphthamide + H+ + Nicotinamide in the cytosol. NAD+:peptide-diphthamide N-(ADP-D-ribosyl)transferase (EC 2.4.2.36), encoded by KFX30930.1.
- Acetyl-CoA + beta-D-Galactoside <=> CoA + 6-Acetyl-beta-D-galactoside in the cytosol. Acyl-CoA:beta-D-galactoside 6-acetyltransferase (EC 2.3.1.18), encoded by KFX34352.1.
- ATP + Protein histidine <=> ADP + Protein N-pros-phosphohistidine + H+ in the cytosol. ATP:protein-L-histidine N(pi)-phosphotransferase (EC 2.7.13.1), encoded by KFX30992.1 and EP10_18095.
- ATP + CoA + fa1 => AMP + fa1coa + PPi in the cytosol. FACOAL140(ISO) (EC 6.2.1.3), encoded by EP10_18120 and EP10_08370 and EP10_17465 and EP10_16615 and EP10_16610 and EP10_09785 and EP10_02005 and EP10_07685.
- Geranylgeranyl diphosphate + Isopentenyldiphosphate => H+ + pendp + PPi in the cytosol. geranylgeranyl-diphosphate:isopentenyl-diphosphate transtransferase (EC 2.5.1.81), encoded by EP10_12320 or EP10_12310.
- Isopentenyldiphosphate + pendp => H+ + all-trans-Hexaprenyl diphosphate + PPi in the cytosol. R05613 (EC 2.5.1.-, 2.5.1.33), encoded by EP10_12320 or EP10_12310.
- all-trans-Hexaprenyl diphosphate + Isopentenyldiphosphate => H+ + all-trans-Heptaprenyl diphosphate + PPi in the cytosol. R05612 (EC 2.5.1.30, 2.5.1.-), encoded by EP10_12310 and EP10_12320.
- all-trans-Heptaprenyl diphosphate + Isopentenyldiphosphate => H+ + Farnesylfarnesylgeraniol + PPi in the cytosol. R05611 (EC 2.5.1.-), no gene assigned.
- CMP-N-acetylneuraminate + GM2 <=> CMP + GD2 + H+ in the cytosol. R04632 (EC 2.4.99.8), encoded by EP10_06930.
- Benzylpenicilloic acid + H+ <=> H2O + Penicillin G in the cytosol. rxn11599 (EC 3.5.2.6), encoded by KFX32827.1 and KFX32571.1 and KFX30945.1.
- ethanesulfonate + FMNH2 + O2 => Acetaldehyde + FMN + H2O + H+ + Sulfite in the cytosol. FMNH2-dependent monooxygenase (ethanesulfonate), encoded by EP10_02815 and KFX35743.1 and EP10_09730 and KFX33327.1.
- 4-methyl-trans-pent-2-enoyl-ACP + H+ + NADH => 4-methyl-pentanoyl-ACP + NAD in the cytosol. 4-methyl-trans-pent-2-enoyl-ACP:NAD+ oxidoreductase (A-specific) (EC 1.3.1.0), encoded by EP10_04970.
- 12-methyl-trans-tridec-2-enoyl-ACP + H+ + NADH => 12-methyl-tridecanoyl-ACP + NAD in the cytosol. 12-methyl-trans-tridec-2-enoyl-ACP:NAD+ oxidoreductase (A-specific) (EC 1.3.1.0), encoded by EP10_04970.
- Protein serine <=> [Protein]-D-serine in the cytosol. [Protein]-L-serine epimerase (EC 5.1.1.16), encoded by EP10_09635 and KFX33310.1.
- 4a-Hydroxytetrahydrobiopterin <=> Dihydrobiopterin + H2O in the cytosol. 4a-hydroxytetrahydrobiopterin hydro-lyase (EC 4.2.1.96), encoded by EP10_06980 and KFX34289.1.
- ATP + CoA + fa11 => AMP + fa11coa + PPi in the cytosol. FACOAL170(ISO) (EC 6.2.1.3), encoded by EP10_18120 and EP10_08370 and EP10_17465 and EP10_16615 and EP10_16610 and EP10_09785 and EP10_02005 and EP10_07685.
- DPG + ATP <=> ADP + cDPG + H+ + Phosphate in the cytosol. R03298 (EC 4.6.1.-), encoded by EP10_11895 and KFX32755.1.
- H+ + (2E)-Hexenoyl-CoA + NADH => Hexanoyl-CoA + NAD in the cytosol. trans-2-hexenoyl-CoA  reductase (NAD+) (EC 1.3.1.44), encoded by EP10_08020.
- CMP-N-acetylneuraminate + alpha-N-Acetylneuraminyl-2,3-beta-D-galactosyl-R <=> CMP + alpha-N-Acetylneuraminyl-2,8-alpha-N-acetylneuraminyl-2,3-beta-D- galactosyl-R + H+ in the cytosol. CMP-N-acetylneuraminate:alpha-N-acetylneuraminyl-2,3-beta-D-galactoside alpha-2,8-N-acetylneuraminyltransferase (EC 2.4.99.8), encoded by EP10_06930.
- 1,2-Diisohexadecanoyl-sn-glycerol + UDP-glucose <=> Monoglucosyl-1,2 diisohexadecanoylglycerol + UDP in the cytosol. isohexadecanoyl-UDP-glucosyltransferase (monoglucosyl), encoded by EP10_18830.
- Monoglucosyl-1,2 diisohexadecanoylglycerol + UDP-glucose <=> Diglucosyl-1,2 diisohexadecanoylglycerol + UDP in the cytosol. isohexadecanoyl-UDP-glucosyltransferase (diglucosyl), encoded by EP10_18830.
- ATP + CoA + ocdca => AMP + H+ + PPi + strcoa in the cytosol. acyl-coenzyme A ligase (EC 6.2.1.3), encoded by EP10_18120 and EP10_08370 and EP10_17465 and EP10_16615 and EP10_16610 and EP10_09785 and EP10_02005 and EP10_07685.
- 1,2-Diacyl-sn-glycerol dihexadecanoyl + UDP-glucose <=> Monoglucosyl-1,2 dipalmitoylglycerol + UDP in the cytosol. palmitoyl-UDP-glucosyltransferase (monoglucosyl), encoded by EP10_18830.
- Monoglucosyl-1,2 dipalmitoylglycerol + UDP-glucose <=> Diglucosyl-1,2 dipalmitoylglycerol + UDP in the cytosol. palmitoyl-UDP-glucosyltransferase (diglucosyl), encoded by EP10_18830.
- 3-Lysolecithin <=> 2-Lysolecithin in the cytosol. Lysolecithin 2,3-acylmutase (EC 5.4.1.1), encoded by KFX31042.1 and EP10_17815.
- ATP + CoA + fa3 => AMP + fa3coa + PPi in the cytosol. FACOAL150(ISO) (EC 6.2.1.3), encoded by EP10_18120 and EP10_08370 and EP10_17465 and EP10_16615 and EP10_16610 and EP10_09785 and EP10_02005 and EP10_07685.
- ADP + beta-L-Aldose 1-phosphate <=> ADP-aldose + H+ + Phosphate in the cytosol. ADP:alpha-D-aldose-1-phosphate adenylyltransferase (EC 2.7.7.36), encoded by KFX32985.1.
- N2-Acetyl-L-aminoadipyl-delta-phosphate + H+ + NADPH => N2-Acetyl-L-aminoadipate semialdehyde + NADP + Phosphate in the cytosol. RXN-5183.c (EC 1.2.1.-), encoded by EP10_17245 and KFX31171.1.
- 3-(ADP)-2-phosphoglycerate + H2O <=> 3-(ADP)-glycerate + H+ + Phosphate in the cytosol. 3-(ADP)-2-phosphoglycerate phosphohydrolase (EC 3.1.3.28), encoded by KFX34901.1.
- 3-Hydroxyisobutyrate + NAD <=> 3-Oxo-2-methylpropanoate + H+ + NADH in the cytosol. 3-Hydroxy-2-methylpropanoate:NAD+ oxidoreductase (EC 1.1.1.31), encoded by KFX36748.1 or (EP10_12560 and KFX35510.1 and EP10_03770 and EP10_17485) or KFX36748.1.
- 3-Oxo-2-methylpropanoate + CoA + NAD <=> CO2 + NADH + Propionyl-CoA in the cytosol. 2-Methyl-3-oxopropanoate:NAD+ oxidoreductase (CoA-propanoylating) (EC 1.2.1.27), encoded by EP10_06265 or KFX34732.1.
- alpha-N-Peptidyl-L-glutamine + H2O <=> alpha-N-Peptidyl-L-glutamate + NH3 in the cytosol. alpha-N-Peptidyl-L-glutamine amidohydrolase (EC 3.5.1.43), encoded by KFX31611.1.
- Dihydrolipoamide + NAD <=> H+ + Lipoamide + NADH in the cytosol. Dihydrolipoamide:NAD+ oxidoreductase (EC 1.8.1.4), encoded by EP10_06405 or (KFX34472.1 and KFX31621.1) or EP10_14305.
- Isohexadecanoyllipoteichoic acid (n=24), linked, unsubstituted + 24 UDP-N-acetylglucosamine <=> Isohexadecanoyllipoteichoic acid (n=24), linked, N-acetyl-D-glucosamine + 24 UDP in the cytosol. isohexadecanoyl-lipoteichoic acid synthesis (n=24), linked, N-acetylglucosamine substituted (EC 2.7.8.-), encoded by EP10_15505.
- Acyl-CoA + Pseudotropine <=> CoA + O-Acylpseudotropine + H+ in the cytosol. acyl-CoA:pseudotropine O-acyltransferase (EC 2.3.1.186), encoded by KFX34475.1 and EP10_06420.
- FMNH2 + Isethionate + O2 => FMN + Glycolaldehyde + H2O + H+ + Sulfite in the cytosol. RXN-13418.c (EC 1.14.14.5), encoded by EP10_09730 and EP10_02815 and KFX35743.1 and KFX33327.1.
- H+ + Tartrate => CO2 + Glycerate in the cytosol. (R,R)-tartrate carboxy-lyase (D-glycerate-forming) (EC 4.1.1.73), encoded by EP10_09200.
- cellobiose 6-phoshate + H2O => D-glucose-6-phosphate + D-Glucose in the cytosol. 6-phospho-beta-D-glucosyl-(1->4)-D-glucose 6-phosphoglucohydrolase (EC 3.2.1.86), encoded by (EP10_02740 and EP10_18475 and KFX30953.1) or (EP10_02740 and EP10_18475 and KFX30953.1).
- 8-methyl-trans-non-2-enoyl-ACP + H+ + NADH => 8-methyl-nonanoyl-ACP + NAD in the cytosol. 8-methyl-trans-non-2-enoyl-ACP:NAD+ oxidoreductase (A-specific) (EC 1.3.1.0), encoded by EP10_04970.
- ATP + NH3 + Undecaprenyl-diphospho-N-acetylmuramoyl--N-acetylglucosamine-L-ala-D-glu-meso-2-6-diaminopimeloyl-D-ala-D-ala => ADP + H+ + Phosphate + Undecaprenyl-diphospho-N-acetylmuramoyl-(N-acetylglucosamine)-L-alanyl-D-glutaminyl-meso-2,6-diaminopimeloyl-D-alanyl-D-alanine in the cytosol. Undecaprenyl-diphospho-N-acetylmuramoyl-(N-acetylglucosamine)- (EC 6.3.1.2), encoded by EP10_15795 and EP10_17525.
- (2E)-Dodecenoyl-CoA + H+ + NADH => Lauroyl-CoA + NAD in the cytosol. acyl-CoA dehydrogenase (dodecanoyl-CoA), encoded by EP10_08020.
- AMP + Triphosphate <=> ADP + PPi in the cytosol. adenylate kinase (Inorganic triphosphate) (EC 2.7.4.3), encoded by EP10_11660 and KFX32711.1.
- 5-Hydroxyisourate + H2O => Allantoin + CO2 + H+ in the cytosol. rxn04133, no gene assigned.
- Naringenin + DMAPP <=> Flavaprenin + H+ + PPi in the cytosol. dimethylallyl-diphosphate:naringenin 8-dimethylallyltransferase (EC 2.5.1.70), encoded by EP10_02580.
- S-Dihydroorotate + Ubiquinone-8 => Orotate + Ubiquinol-8 in the cytosol. (S)-dihydroorotate:quinone oxidoreductase (EC 1.3.3.1, 1.3.5.2), encoded by (EP10_14820 and EP10_14825) or (KFX31716.1 and KFX31717.1 and KFX35894.1 and KFX36825.1).
- 1,2-Diisopentadecanoyl-sn-glycerol + UDP-glucose <=> Monoglucosyl-1,2 diisopentadecanoylglycerol + UDP in the cytosol. isopentadecanoyl-UDP-glucosyltransferase (monoglucosyl), encoded by EP10_18830.
- Monoglucosyl-1,2 diisopentadecanoylglycerol + UDP-glucose <=> Diglucosyl-1,2 diisopentadecanoylglycerol + UDP in the cytosol. isopentadecanoyl-UDP-glucosyltransferase (diglucosyl), encoded by EP10_18830.
- Acetamide + H2O => Acetate + NH3 in the cytosol. Acetamide amidohydrolase (EC 3.5.1.4), encoded by EP10_00115.
- 1,2-Diacyl-sn-glycerol ditetradecanoyl + UDP-glucose <=> Monoglucosyl-1,2 dimyristoylglycerol + UDP in the cytosol. myristoyl-UDP-glucosyltransferase (monoglucosyl), encoded by EP10_18830.
- Monoglucosyl-1,2 dimyristoylglycerol + UDP-glucose <=> Diglucosyl-1,2 dimyristoylglycerol + UDP in the cytosol. myristoyl-UDP-glucosyltransferase (diglucosyl), encoded by EP10_18830.
- H2O2 + trdrd => 2 H2O + trdox in the cytosol. hydrogen peroxide reductase (thioredoxin) (EC 1.11.1.-), encoded by KFX33332.1 and KFX35517.1 and EP10_04405 and EP10_04875 and EP10_09760 and EP10_03805 and KFX35069.1 and KFX31794.1 and KFX35366.1.
- Myristoyllipoteichoic acid (n=24), linked, unsubstituted + 24 UDP-N-acetylglucosamine <=> Myristoyllipoteichoic acid (n=24), linked, N-acetyl-D-glucosamine + 24 UDP in the cytosol. myristoyl-lipoteichoic acid synthesis (n=24), linked, N-acetylglucosamine substituted (EC 2.7.8.-), encoded by EP10_15505.
- trans-Octodec-2-enoyl-ACP + H+ + NADH => Octodecanoyl-ACP + NAD in the cytosol. trans-Octodec-2-enoyl-ACP:NAD+ oxidoreductase (A-specific) (EC 1.3.1.0), encoded by EP10_04970.
- 2 Isobutyryl-CoA + O2 => 2 Methacrylyl-CoA + 2 H2O in the cytosol. 2-Methylpropanoyl-CoA:oxygen 2,3-oxidoreductase (EC 1.3.99.2), encoded by EP10_14010 and EP10_08725 and EP10_18130 and KFX33537.1 and EP10_18125 and EP10_02805 and EP10_15710 and EP10_17470 and EP10_13775 and EP10_13770.
- ATP + Sedoheptulose7-phosphate <=> ADP + H+ + Sedoheptulose 1,7-bisphosphate in the cytosol. ATP:Sedoheptulose 7-phosphate 1-phosphotransferase (EC 2.7.1.11), encoded by KFX34225.1 and EP10_07305.
- S-Alkyl-L-cysteine S-oxide <=> Dehydroalanine + Alkyl sulfenate in the cytosol. S-Alkyl-L-cysteine S-oxide alkyl-sulfenate-lyase (EC 4.4.1.4), encoded by KFX35386.1 and EP10_04830 and EP10_04525.
- Isotetradecanoyllipoteichoic acid (n=24), linked, unsubstituted + 24 UDP-N-acetylglucosamine <=> Isotetradecanoyllipoteichoic acid (n=24), linked, N-acetyl-D-glucosamine + 24 UDP in the cytosol. isotetradecanoyl-lipoteichoic acid synthesis (n=24), linked, N-acetylglucosamine substituted (EC 2.7.8.-), encoded by EP10_15505.
- ATP + CoA + octadecenoate => AMP + Octadecenoyl-CoA + PPi in the cytosol. fatty-acid--CoA ligase (octadecenoate), encoded by EP10_18120 and EP10_08370 and EP10_17465 and EP10_16615 and EP10_16610 and EP10_09785 and EP10_02005 and EP10_07685.
- 3 S-Adenosyl-L-methionine <=> 3 5-Methylthioadenosine + Nicotianamine + 4 H+ in the cytosol. S-adenosyl-L-methionine:S-adenosyl-L-methionine 3-amino-3-carboxypropyltransferase (EC 2.5.1.43), encoded by EP10_00470 and EP10_14950 and KFX31542.1 and KFX36743.1 and KFX36247.1.
- ATP + CoA + Myristic acid => AMP + H+ + PPi + Myristoyl-CoA in the cytosol. acyl-coenzyme A ligase (EC 6.2.1.3), encoded by EP10_18120 and EP10_08370 and EP10_17465 and EP10_16615 and EP10_16610 and EP10_09785 and EP10_02005 and EP10_07685.
- 2-Octaprenyl-6-methoxyphenol + O2 => 2-Octaprenyl-6-methoxy-1,4-benzoquinone + H2O in the cytosol. 2-octaprenyl-6-methoxyphenol hydroxylase, no gene assigned.
- 2 2-Octaprenylphenol + O2 => 2 2-Octaprenyl-6-hydroxyphenol in the cytosol. 2-octaprenylphenol hydroxylase, no gene assigned.
- H2O + 30 UDP-N-acetyl-D-galactosamine + 30 UDP-glucose => 30 H+ + tcam + 30 UDP + 30 UMP in the cytosol. TECA4S, no gene assigned.
- H2O + Adenosine 3-5-bisphosphate => AMP + Phosphate in the cytosol. Adenosine 3',5'-bisphosphate 3'-phosphohydrolase (EC 3.1.3.7), no gene assigned.
- ATP + D-Lyxulose => ADP + H+ + D-Xylulose5-phosphate in the cytosol. Xylulokinase (EC 2.7.1.17), encoded by NZ_JPYA01000060.
- ATP + L-Ribulose => ADP + H+ + L-Ribulose 5-phosphate in the cytosol. L-ribulokinase (L-ribulose) (EC 2.7.1.16), encoded by JPYA01000060.
- L-Ribulose 5-phosphate => D-Xylulose5-phosphate in the cytosol. L-ribulose-phosphate 4-epimerase (EC 5.1.3.4), encoded by JPYA01000186.1.
- ATP + Holo-[carboxylase] + H2CO3 <=> ADP + Carboxybiotin-carboxyl-carrier protein + H+ + Phosphate in the cytosol. biotin-carboxyl-carrier-protein:carbon-dioxide ligase (ADP-forming) (EC 6.3.4.14), encoded by EP10_06890 and EP10_07470 and EP10_06895.
- Acetyl-CoA + Carboxybiotin-carboxyl-carrier protein => Holo-[carboxylase] + Malonyl-CoA in the cytosol. Acetyl-CoA:carbon-dioxide ligase (ADP-forming) (EC 6.4.1.2), encoded by EP10_07315 and EP10_07310 and EP10_18545.
- CO2 + Reducedferredoxin + H+ + Succinyl-CoA <=> 2-Oxoglutarate + CoA + Oxidizedferredoxin in the cytosol. 2-oxoglutarate synthase (rev) (EC 1.2.7.3), encoded by EP10_17395 or EP10_17400.
- 2-Oxoglutarate + CoA + NAD <=> CO2 + NADH + Succinyl-CoA in the cytosol. 2-Oxoglutarate dehydrogenase complex (EC 2.3.1.61, 1.2.4.2, 1.8.1.4), encoded by EP10_00325 or EP10_00330.